cocaine biosynthesis

Organisms with evidence: not recorded in this copy
Source: MetaCyc

Identifier: PWY-5843
Pathway class: Tropane Alkaloid Biosynthesis
Linked pathways: N-methyl-Δ1-pyrrolinium cation -> 1-methylpyrrolinium biosynthesis
Expected taxonomic range: Erythroxylaceae
Expected taxonomic range: Erythroxylaceae

Steps:
1. N-methyl-Δ1-pyrrolinium cation + acetyl-CoA => 1-methylpyrrolidine-2-acetyl-CoA (RXN-9195)
   no enzyme is linked to this step in the database
2. 1-methylpyrrolidine-2-acetyl-CoA + acetyl-CoA => 4-(1-methyl-2-pyrrolidinyl)-3-oxobutanoyl-CoA + coenzyme A (RXN-9196)
   no enzyme is linked to this step in the database
3. 4-(1-methyl-2-pyrrolidinyl)-3-oxobutanoyl-CoA => coenzyme A + 4-(1-methyl-2-pyrrolidinyl)-3-oxobutanoate methyl ester (RXN-9197)
   no enzyme is linked to this step in the database
4. H+ + N-methyl-Δ1-pyrrolinium cation + acetonedicarboxylate => 4-(1-methyl-2-pyrrolidinyl)-3-oxobutanoate + CO2 (RXN-9202)
   no enzyme is linked to this step in the database
5. 4-(1-methyl-2-pyrrolidinyl)-3-oxobutanoate + a methylated methyl donor + H+ => 4-(1-methyl-2-pyrrolidinyl)-3-oxobutanoate methyl ester + a demethylated methyl donor (RXN-9203)
   no enzyme is linked to this step in the database
6. 4-(1-methyl-2-pyrrolidinyl)-3-oxobutanoate methyl ester => 4-(1-methyl-5-hydroxy-2-pyrrolidinyl)-3-oxobutanoate methyl ester (RXN-9198)
   no enzyme is linked to this step in the database
   follows step 3
7. 4-(1-methyl-5-hydroxy-2-pyrrolidinyl)-3-oxobutanoate methyl ester => H+ + methyl ecgonone + H2O (RXN-9199)
   no enzyme is linked to this step in the database
8. methyl ecgonone + NADPH + 2 H+ <=> ecgonine methyl ester + NADP+ (EC 1.1.1.334; RXN-13587)
   no enzyme is linked to this step in the database
9. ecgonine methyl ester + benzoyl-CoA => cocaine + coenzyme A (RXN-9201)
   no enzyme is linked to this step in the database
